MNXR150727: artemisinic-alcohol,[reduced NADPH---hemoprotein reductase]:oxygen 12-oxidoreductase

Reaction: (+)-artemisinic alcohol (MNXM10742) + [Reduced NADPH---hemoprotein reductase] (MNXM728239) + O2 (MNXM735438) = [Oxidized NADPH---hemoprotein reductase] (MNXM729103) + (+)-artemisinic aldehyde (MNXM8320) + 2 H2O (WATER)
Not balanced or not checked.
Compounds:
- (+)-artemisinic alcohol (MNXM10742; chebi:64783), C15H24O, charge 0, SMILES C=C(CO)[C@@H]1CC[C@@H](C)[C@@H]2CCC(C)=C[C@@H]21
- [Reduced NADPH---hemoprotein reductase] (MNXM728239; keggC:C03024)
- O2 (MNXM735438; chebi:15379), O2, charge 0, SMILES O=O
- [Oxidized NADPH---hemoprotein reductase] (MNXM729103; keggC:C03161)
- (+)-artemisinic aldehyde (MNXM8320; chebi:64688), C15H22O, charge 0, SMILES C=C(C=O)[C@@H]1CC[C@@H](C)[C@@H]2CCC(C)=C[C@@H]21
- H2O (WATER; mnx:WATER), H2O, charge 0, SMILES [H]O[H]
EC numbers: 1.14.14.114 (amorpha-4,11-diene 12 monooxygenase)

The same reaction in each source database:
- KEGG R10024 (artemisinic-alcohol,[reduced NADPH---hemoprotein reductase]:oxygen 12-oxidoreductase): Artemisinic alcohol + Oxygen + [Reduced NADPH---hemoprotein reductase] <=> Artemisinic aldehyde + [Oxidized NADPH---hemoprotein reductase] + 2 H2O
